FMN2 (formin 2)
Signalling relations curated in SPIKE. Organism: Homo sapiens.

Upstream: ATM regulates (effect not stated) FMN2 by phosphorylation [Matsuoka 2007, PMID 17525332]